# HPGDS
Organism: Homo sapiens
Identifier: O60760
Protein name: Hematopoietic prostaglandin D synthase

Regulation collected from pathway and interaction resources:
- Signalling regulators without a cited paper, each activates HPGDS: GRK2, MAPK1, PRKCA, RPL23, TYMP [Wang]
- MITF (Microphthalmia-associated transcription factor) induces transcription of HPGDS [ExTRI, GEREDB, TFactS; PMID 15375155, 1999537]
- AR (Androgen receptor) regulates transcription of HPGDS [HTRIdb; PMID 20610535]
- FOXP3 (Forkhead box protein P3) regulates transcription of HPGDS [HTRIdb; PMID 20554955]
- POU2F1 (POU domain, class 2, transcription factor 1) induces transcription of HPGDS [DoRothEA-A, ExTRI, HTRI, HTRIdb, NTNU.Curated, RegNetwork, TRED, TRRUST, DoRothEA confidence A; PMID 10998423]
- SOX9 (Transcription factor SOX-9) induces transcription of HPGDS [ExTRI, NTNU.Curated; PMID 17277314]
- Binding partners, no direction known: ARRDC3 [HuRI, IntAct; PMID 25416956, 32296183]; HPGDS [BioGRID, HINT, HPRD, Lit-BM-17; PMID 18341273, 22418579, 12627223, 15113825, 16547010, 19939518, 22546671, 25978964, 30121213, 33059303, 33991628]

Intercellular roles and location: extracellular, intracellular, receptor